Organism: Homo sapiens

Receptors in cell-cell communication lists:
- [this ligand] (Protocadherin beta-10): listed by CellChatDB v2, ConnectomeDB2025; PCDH signalling; cell-cell contact; inferred from the human pair; PMID 35253643, 32694982, 25171406

Ligand: PCDHB10
Protein name: Protocadherin beta-10